# INTS10
Organism: Homo sapiens

Complexes listed under this subunit:
INTS14, INTS13, INTS10 [PDB, hu.MAP3; PDB:9eoc]
INTS15, INTS14, INTS13, INTS10 [PDB; PDB:9fa7, PDB:9fa4, PDB:9ep1]